Organism: Pseudomonas aeruginosa PAO1
Location: Cytoplasmic
General function: regulation of transcription, DNA-templated, positive regulation of elastin biosynthetic process, pathogenesis, regulation of elastin catabolic process
Specific function: sequence-specific DNA binding transcription factor activity, DNA binding

## Gene Ontology
Function: sequence-specific DNA binding transcription factor activity; DNA binding
Process: regulation of transcription, DNA-templated; positive regulation of elastin biosynthetic process; pathogenesis; regulation of elastin catabolic process

Protein: transcriptional regulator LasR (lasR, PA1430)